Regulog: LysR - Enterobacteriales
Species: Enterobacteriales
Database: RegPrecise 3
Biological process: Lysine biosynthesis
Effector: LL-2,6-Diaminopimelate
Regulator family: LysR
Regulator type: Transcription factor
Genomes: Salmonella typhimurium LT2 (2 genes); Yersinia pestis KIM (2 genes); Erwinia carotovora subsp. atroseptica SCRI1043 (2 genes); Photorhabdus luminescens subsp. laumondii TTO1 (2 genes); Klebsiella pneumoniae subsp. pneumoniae MGH 78578 (2 genes); Citrobacter koseri ATCC BAA-895 (2 genes); Serratia proteamaculans 568 (2 genes); Enterobacter sp. 638 (2 genes); Edwardsiella tarda EIB202 (2 genes); Escherichia coli str. K-12 substr. MG1655 (2 genes); Proteus mirabilis HI4320 (2 genes); Erwinia amylovora ATCC 49946 (2 genes)
Most common sites: CATATCATTTTTGCATAG, CTATGCAAAAATGATATG, CTATTCATTTATGATATG, CATATCATAAATGAATAG, TTATTCATTTCTGATATG, CATATCAGAAATGAATAA

Regulated gene orthologs, most conserved first:
- lysA (Diaminopimelate decarboxylase (EC 4.1.1.20)): 12 of 12 genomes (STM3013, y3184, ECA3652, plu1191, KPN_03252, CKO_04214, Spro_3836, Ent638_3284, ETAE_2911, b2838, PMI0347, EAM_2771)
- lysR (Transcriptional activator protein LysR): 12 of 12 genomes (STM3014, y3185, ECA3653, plu1190, KPN_03253, CKO_04215, Spro_3837, Ent638_3285, ETAE_2912, b2839, PMI0346, EAM_2772)
